Organism: Aliivibrio salmonicida (strain LFI1238) (Vibrio salmonicida (strain LFI1238))

Sub-pathway: CMP-3-deoxy-D-manno-octulosonate from 3-deoxy-D-manno-octulosonate and CTP
Step 1 of 1: 3-deoxy-manno-octulosonate cytidylyltransferase, gene kdsB (VSAL_II0732), UniProt B6ES02, EC 2.7.7.38
  3-deoxy-alpha-D-manno-oct-2-ulosonate + CTP = CMP-3-deoxy-beta-D-manno-octulosonate + diphosphate [RHEA:23448]
  Location: Cytoplasm
  Function: Activates KDO (a required 8-carbon sugar) for incorporation into bacterial lipopolysaccharide in Gram-negative bacteria.
  Evidence for the pathway: by sequence model

Pathway: CMP-3-deoxy-D-manno-octulosonate biosynthesis (nucleotide-sugar biosynthesis) in Aliivibrio salmonicida (strain LFI1238) (Vibrio salmonicida (strain LFI1238)).
